Organism: Clostridium hiranonis DSM 13275
Source: RegPrecise 3
Regulator type: RNA regulatory element
Size: 2 genes in 1 operons
Method: comparative genomics reconstruction; positions are relative to the first gene's start codon

Regulated operons:
- proS2-proS. Element: TGATTGCAATGATAA... at -290 (score 119.9). Genes: proS2 (CLOHIR_01549): Prolyl-tRNA synthetase (EC 6.1.1.15) ## Archaeal type; proS (CLOHIR_01550): Prolyl-tRNA synthetase (EC 6.1.1.15) ## Bacterial type.

Regulon: T-box(Pro) regulon
Biological process: Amino acid metabolism
Effector: Pro-tRNA
Regulator family: RF00230
Regulog: T-box(Pro) - Clostridiaceae
